TRPM5 (Homo sapiens): relations recorded in Comparative Toxicogenomics Database

TRPM5 is affected by 17beta-estradiol [PMID 31614463, 32622090]; 9-phenanthrol [PMID 18297105]; benzo[a]pyrene [PMID 27901495]; diazinon [PMID 22964155]; disodium selenite [PMID 18175754]; paracetamol [PMID 22230336, 33387578]; triclosan [PMID 30510588]; valproic acid [PMID 29154799].